# mmu-miR-335-3p

Organism: Mus musculus
Source: miRTarBase
Content: experimentally tested microRNA to target interactions; genes are those of the organism named

Repressed targets with strong evidence (1):
- Ank3 (ankyrin 3, epithelial): Immunofluorescence, Luciferase reporter assay, Microarray, qRT-PCR, Western blot; PMID 24744440

Weak evidence from HITS-CLIP, PMID 19536157 (1):
Tbx20

Weak evidence from HITS-CLIP, PMID 21258322 (11):
Afg3l1 Appl1 Dusp8 Erich5 Prpf31 Psmb11 Rap2b Senp8 Smyd4 Tmem38b Zfyve27

Weak evidence from HITS-CLIP, PMID 23142080 (60):
Nup133, Synj2bp, Zfp516, Zic2, Tmem255a, Sox11, Opn5, Gys1, Pten, Jakmip2, Kcnmb2, Fnta, Sack1e, Chka, Prkaa2, Fpr2, Cmc2, Foxp1, Zfp92, Dhfr, Wdr26, Eid1, Grpr, Nppc, Cbfa2t3,
Zeb1, Prkacb, Tmem132b, Irf8, Hspa12a, Kat2b, Mat2a, Onecut2, Il17re, Gpm6b, Cdc23, Pclo, Tcf4, Ide, Pax2, Wdr89, Cdadc1, Snx16, Atg5, Csnk1g3, Ccnjl, Sfrp1, Nnt, Ppm1k, Epha7,
Ubr3, Rbm4b, Meis2, Slc1a2, Flrt2, Cap2, Jph1, Sstr1, Fli1, Zfp354a

Weak evidence from HITS-CLIP, PMID 23597149 (1):
Cry2

Weak evidence from HITS-CLIP, PMID 25083871 (39):
Aida Arid2 Ark2c Cntln Coch Cpox Csf3r Csgalnact2 Drc12 Dusp26 Eci1 Eepd1 Fbxl14 Gid4 Hspa13 Kcnf1 Med13 Mex3a Mgat3 Mmachc Mthfd2 Pabpc5 Pkib Rabepk Rsad2
Sel1l Sgpp2 Spc24 Tecpr2 Tes Tgfb2 Tmed5 Ube2d3 Xcr1 Zdhhc20 Zfp568 Zfp704 Zfp933 Zyg11b
